Organism: Sulfurimonas denitrificans (strain ATCC 33889 / DSM 1251) (Thiomicrospira denitrificans (strain ATCC 33889 / DSM 1251))

Sub-pathway: D-glyceraldehyde 3-phosphate and glycerone phosphate from D-glucose
Step 3 of 4: ATP-dependent 6-phosphofructokinase, gene pfkA (Suden_0549), UniProt Q30T53, EC 2.7.1.11
  beta-D-fructose 6-phosphate + ATP = beta-D-fructose 1,6-bisphosphate + ADP + H(+) [RHEA:16109]
  Cofactors: Mg(2+)
  Regulation: Allosterically activated by ADP and other diphosphonucleosides, and allosterically inhibited by phosphoenolpyruvate.
  Location: Cytoplasm
  Function: Catalyzes the phosphorylation of D-fructose 6-phosphate to fructose 1,6-bisphosphate by ATP, the first committing step of glycolysis.
  Evidence for the pathway: by sequence model

Sub-pathway: D-glyceraldehyde 3-phosphate from glycerone phosphate
Step 1 of 1: Triosephosphate isomerase, gene tpiA (Suden_1752), UniProt Q30PQ5, EC 5.3.1.1
  D-glyceraldehyde 3-phosphate = dihydroxyacetone phosphate [RHEA:18585]
  Location: Cytoplasm
  Function: Involved in the gluconeogenesis. Catalyzes stereospecifically the conversion of dihydroxyacetone phosphate (DHAP) to D-glyceraldehyde-3-phosphate (G3P).
  Evidence for the pathway: by similarity

Sub-pathway: pyruvate from D-glyceraldehyde 3-phosphate
Step 2 of 5: Phosphoglycerate kinase, gene pgk (Suden_1753), UniProt Q30PQ4, EC 2.7.2.3
  (2R)-3-phosphoglycerate + ATP = (2R)-3-phospho-glyceroyl phosphate + ADP [RHEA:14801]
  Location: Cytoplasm
  Evidence for the pathway: by sequence model
Step 3 of 5: 2,3-bisphosphoglycerate-independent phosphoglycerate mutase, gene gpmI (Suden_1614), UniProt Q30Q40, EC 5.4.2.12
  (2R)-2-phosphoglycerate = (2R)-3-phosphoglycerate [RHEA:15901]
  Cofactors: Mn(2+)
  Evidence for the pathway: by sequence model
Step 4 of 5: Enolase, gene eno (Suden_2001), UniProt Q30P06, EC 4.2.1.11
  (2R)-2-phosphoglycerate = phosphoenolpyruvate + H2O [RHEA:10164]
  Cofactors: Mg(2+)
  Location: Cytoplasm. Secreted. Cell surface
  Function: Catalyzes the reversible conversion of 2-phosphoglycerate (2-PG) into phosphoenolpyruvate (PEP). It is essential for the degradation of carbohydrates via glycolysis.
  Evidence for the pathway: by sequence model

Pathway: glycolysis (carbohydrate degradation) in Sulfurimonas denitrificans (strain ATCC 33889 / DSM 1251) (Thiomicrospira denitrificans (strain ATCC 33889 / DSM 1251)).
